RHEA:32331: (-)-endo-fenchol dehydrogenase

Enzyme classification: EC 1.1.1.322, (-)-endo-fenchol dehydrogenase
Equation: (1S,2S,4R)-endo-fenchol + NAD(+) = (1S,4R)-fenchone + NADH + H(+)
Participants:
- (1S,2S,4R)-endo-fenchol [(−)-endo-fenchol]: CHEBI:15405; formula C10H18O, charge 0; SMILES CC1(C)[C@@H]2CC[C@@](C)(C2)[C@@H]1O
- NAD(+) [NAD(1−)]: CHEBI:57540; formula C21H26N7O14P2, charge -1; SMILES NC(=O)c1ccc[n+]([C@@H]2O[C@H](COP(=O)([O-])OP(=O)([O-])OC[C@H]3O[C@@H](n4cnc5c(N)ncnc54)[C@H](O)[C@@H]3O)[C@@H](O)[C@H]2O)c1
- (1S,4R)-fenchone: CHEBI:165; formula C10H16O, charge 0; SMILES CC1(C)C(=O)[C@@]2(C)CC[C@@H]1C2
- NADH [NADH(2−)]: CHEBI:57945; formula C21H27N7O14P2, charge -2; SMILES NC(=O)C1=CN([C@@H]2O[C@H](COP(=O)([O-])OP(=O)([O-])OC[C@H]3O[C@@H](n4cnc5c(N)ncnc54)[C@H](O)[C@@H]3O)[C@@H](O)[C@H]2O)C=CC1
- H(+) [hydron]: CHEBI:15378; formula H, charge 1; SMILES [H+]
Reaction SMILES (left to right): CC1(C)[C@@H]2CC[C@@](C)(C2)[C@@H]1O.NC(=O)C1=CC=C[N+]([C@@H]2O[C@H](COP(=O)([O-])OP(=O)([O-])OC[C@H]3O[C@@H](N4C=NC5=C4N=CN=C5N)[C@H](O)[C@@H]3O)[C@@H](O)[C@H]2O)=C1>>CC1(C)C(=O)[C@@]2(C)CC[C@@H]1C2.NC(=O)C1=CN([C@@H]2O[C@H](COP(=O)([O-])OP(=O)([O-])OC[C@H]3O[C@@H](N4C=NC5=C4N=CN=C5N)[C@H](O)[C@@H]3O)[C@@H](O)[C@H]2O)C=CC1.[H+]
Status: approved, chemically balanced.
Cross-references: MetaCyc RXN-12955; KEGG R09984
Comment: Published in: Croteau, R. and Felton, N.M. Substrate specificity of monoterpenol dehydrogenases from Foeniculum vulgare and Tanacetum vulgare. Phytochemistry 19 (1980) 1343–1347.
